# FAD-dependent monooxygenase asL4 (gene ASL4, UniProt A0A2U8U2L4, HMDBP12629); also called Xenovulene A biosynthesis cluster protein L4

Organism: Sarocladium sp. 'schorii'
EC: 1.14.13.-
Specific function: Flavin-dependent monooxygenase; part of the gene cluster that mediates the biosynthesis of xenovulene A, an unusual meroterpenoid that has potent inhibitory effects on the human gamma-aminobutyrate A (GABAA) benzodiazepine receptor (PubMed:29773797). The first step of xenovulene A biosynthesis is the biosynthesis of 3-methylorcinaldehyde performed by the non-reducing polyketide synthase aspks1 (PubMed:17912413, PubMed:29773797, PubMed:20552126). The salicylate hydroxylase asL1 then catalyzes the oxidative dearomatization of 3-methylorcinaldehyde to yield a dearomatized hydroxycyclohexadione (PubMed:29773797). The 2-oxoglutarate-dependent dioxygenase asL3 further catalyzes the oxidative ring expansion to provide the first tropolone metabolite (PubMed:29773797). The cytochrome P450 monooxygenase asR2 allows the synthesis of tropolone hemiacetal (PubMed:29773797). In parallel, a previously unrecognised class of terpene cyclase, asR6, produces alpha-humulene from farnesylpyrophosphate (FPP) (PubMed:29773797). The putative Diels-Alderase asR5 probably catalyzes the formation of the tropolone-humulene skeleton by linking humulene and the polyketide moiety (PubMed:29773797). Oxidative-ring contractions catalyzed by asL4 and asL6 then processively remove carbon atoms from the polyketide to yield xenovulene A (PubMed:29773797).
Domains: FAD_binding_3 (PF01494)

## Pathways
terpenoid biosynthesis

## Associated metabolites
Benzodiazepine; Hemiacetal; Tropolone

## Gene Ontology
Biological process: terpenoid biosynthetic process
Molecular function: FAD binding; oxidoreductase activity

## References
PMID 17912413, PMID 29773797, PMID 9262310, PMID 20552126